MNXR152166: UTP:alpha-D-glucose-1-phosphate uridylyltransferase

Reaction: UTP (MNXM1101474) + alpha-D-glucose 1-phosphate (MNXM1364214) + H(+) (MNXM1) = diphosphate (MNXM11) + UDP-alpha-D-glucose (MNXM1364019)
Mass and charge balanced.
Compounds:
- UTP (MNXM1101474; chebi:46398), C9H11N2O15P3, charge -4, SMILES O=C1C=CN([C@@H]2O[C@H](COP(=O)([O-])OP(=O)([O-])OP(=O)([O-])[O-])[C@@H](O)[C@H]2O)C(=O)N1
- alpha-D-glucose 1-phosphate (MNXM1364214; chebi:58601), C6H11O9P, charge -2, SMILES O=P([O-])([O-])O[C@H]1O[C@H](CO)[C@@H](O)[C@H](O)[C@H]1O
- H(+) (MNXM1; mnx:PROTON), H, charge 1, SMILES [H+]
- diphosphate (MNXM11; chebi:33019), HO7P2, charge -3, SMILES [H]OP(=O)([O-])OP(=O)([O-])[O-]
- UDP-alpha-D-glucose (MNXM1364019; chebi:58885), C15H22N2O17P2, charge -2, SMILES O=C1C=CN([C@@H]2O[C@H](COP(=O)([O-])OP(=O)([O-])O[C@H]3O[C@H](CO)[C@@H](O)[C@H](O)[C@H]3O)[C@@H](O)[C@H]2O)C(=O)N1
EC numbers: 2.7.7.23 (UDP-N-acetylglucosamine diphosphorylase); 2.7.7.64 (UTP-monosaccharide-1-phosphate uridylyltransferase); 2.7.7.9 (UTP--glucose-1-phosphate uridylyltransferase)

The same reaction in each source database:
- KEGG R00289 (UTP:alpha-D-glucose-1-phosphate uridylyltransferase): UTP + D-Glucose 1-phosphate <=> Diphosphate + UDP-glucose
- MetaCyc GLUC1PURIDYLTRANS-RXN: alpha-D-glucopyranose 1-phosphate + UTP + H+ <=> UDP-alpha-D-glucose + diphosphate
- Rhea 19889: alpha-D-glucose 1-phosphate + UTP + H(+) = UDP-alpha-D-glucose + diphosphate
- SABIO-RK 8973: UTP + alpha-D-Glucose 1-phosphate = Diphosphate + UDP-D-glucose
- ModelSEED rxn00213 (UTP:alpha-D-glucose-1-phosphate uridylyltransferase; R00289; UDP glucose pyrophosphorylase; UDPG phosphorylase; UDPG pyrophosphorylase; UTP-glucose-1-phosphate uridylyltransferase; UTP-glucose-1-phosphate uridylyltransferase (irreversible); UTP-glucose-1-phosphateuridylyltransferase; glucose-1-phosphate uridylyltransferase; uridine 5'-diphosphoglucose pyrophosphorylase; uridine diphosphate-D-glucose pyrophosphorylase; uridine diphosphoglucose pyrophosphorylase; uridine-diphosphate glucose pyrophosphorylase; utp--glucose-1-phosphate uridylyltransferase): UTP + Glucose-1-phosphate = PPi + UDP-glucose
- ModelSEED rxn19777 (UDPG pyrophosphorylase; GLUC1PURIDYLTRANS-RXN.c; Glucose-1-phosphate uridylyltransferase; UDP glucose pyrophosphorylase; UDP-glucose diphosphorylase; UDP-glucose pyrophosphorylase; UDPG phosphorylase; UTP--glucose-1-phosphate uridylyltransferase; UTP-glucose-1-phosphate uridylyltransferase; UTP:alpha-D-glucose-1-phosphate uridylyltransferase; glucose-1-phosphate uridylyltransferase; uridine 5'-diphosphoglucose pyrophosphorylase; uridine diphosphate-D-glucose pyrophosphorylase; uridine diphosphoglucose pyrophosphorylase; uridine-diphosphate glucose pyrophosphorylase): UTP + Glucose-1-phosphate = PPi + UDP-GLUCOSE
- ModelSEED rxn27878 (UTP--glucose-1-phosphate uridylyltransferase; GLUC1PURIDYLTRANS-RXN.d; Glucose-1-phosphate uridylyltransferase; UDP glucose pyrophosphorylase; UDP-glucose diphosphorylase; UDP-glucose pyrophosphorylase; UDPG phosphorylase; UDPG pyrophosphorylase; UTP-glucose-1-phosphate uridylyltransferase; UTP:alpha-D-glucose-1-phosphate uridylyltransferase; glucose-1-phosphate uridylyltransferase; uridine 5'-diphosphoglucose pyrophosphorylase; uridine diphosphate-D-glucose pyrophosphorylase; uridine diphosphoglucose pyrophosphorylase; uridine-diphosphate glucose pyrophosphorylase): UTP + Glucose-1-phosphate = PPi + UDP-GLUCOSE
- ModelSEED rxn38116 (GLUC1PURIDYLTRANS-RXN.n; Glucose-1-phosphate uridylyltransferase; UDP glucose pyrophosphorylase; UDP-glucose diphosphorylase; UDP-glucose pyrophosphorylase; UDPG phosphorylase; UDPG pyrophosphorylase; UTP--glucose-1-phosphate uridylyltransferase; UTP-glucose-1-phosphate uridylyltransferase; UTP:alpha-D-glucose-1-phosphate uridylyltransferase; glucose-1-phosphate uridylyltransferase; uridine 5'-diphosphoglucose pyrophosphorylase; uridine diphosphate-D-glucose pyrophosphorylase; uridine diphosphoglucose pyrophosphorylase; uridine-diphosphate glucose pyrophosphorylase): UTP + Glucose-1-phosphate = PPi + UDP-GLUCOSE
- ModelSEED rxn38117 (GLUC1PURIDYLTRANS-RXN.n.maizeexp.CPD-12575; UDP glucose pyrophosphorylase; UDPG phosphorylase; UDPG pyrophosphorylase; UTP-glucose-1-phosphate uridylyltransferase; UTP-glucose-1-phosphate uridylyltransferase (irreversible); UTP-glucose-1-phosphateuridylyltransferase; UTP:alpha-D-glucose-1-phosphate uridylyltransferase; glucose-1-phosphate uridylyltransferase; uridine 5'-diphosphoglucose pyrophosphorylase; uridine diphosphate-D-glucose pyrophosphorylase; uridine diphosphoglucose pyrophosphorylase; uridine-diphosphate glucose pyrophosphorylase; utp--glucose-1-phosphate uridylyltransferase): UTP + Glucose-1-phosphate = PPi + UDP-glucose
